SynGO synapse annotation of Pick1
GO-CAM causal activity model. Organism: Rattus norvegicus.
Rationale: Fig.6: "PICK1 is required for clustering AMPARs at EZs via competitive binding of GluA2 and AP2" - " Under basal conditions, we detected a proportion of surface GluA2 puncta colocalizing with dsRed-clathrin clusters, which was significantly increased 2 min after NMDAR stimulation, strongly suggesting a recruitment of GluA2-containing AMPARs to CCPs (Fig. 6 B). At 2 min after stimulation, AMPARs had not yet internalized. This was blocked by PICK1 shRNA, indicating that PICK1 is required for this process." Fig.7: "PICK1-AP2 interaction is required for AMPAR endocytosis after NMDAR activation" - "Under basal conditions, PICK1 knockdown caused an increase in surface GluA2, consistent with previous studies (Sossa et al., 2006; Citri et al., 2010; Rocca et al., 2013). Sh-resistant WT-PICK1 fully rescued surface GluA2 levels, but D189A-PICK1 did not (Fig. 7 A). This indicates that the interaction between PICK1 and AP2 is required for constitutive AMPAR endocytosis" - "In GFP-expressing control neurons, NMDA caused a significant decrease in surface GluA2, which was blocked by PICK1 shRNA (Fig. 7 B). Whereas sh-resistant WT-PICK1 rescued the phenotype, DDAA-PICK1 did not, indicating that PICK1-AP2 interactions are required for NMDA-stimulated AMPAR internalization. " - "neither PICK1 knockdown nor molecular replacement with DDAA-PICK1 affected transferrin uptake, indicating that PICK1 is not involved in transferrin receptor endocytosis". Experimental description: - "Rat embryonic neuronal cultures were prepared from E18 Wistar rats using standard procedures" - Species of over-expressed PICK1 is not stated in the publication. The authors were contacted for additional information (dd 16/3/2018, [e-mail address]). Answer: "Hi, It's rat. All the best jon"
Gene products: Pick1

Annotated activities:
1. activity of Pick1 [PMID 28855251]
   part of: regulation of postsynaptic neurotransmitter receptor internalization (occurs in glutamatergic synapse (part of hippocampal formation)) [PMID 28855251]